Pyruvate kinase II (pykA, PA4329); also called PK-2

Organism: Pseudomonas aeruginosa PAO1
General function: Involved in magnesium ion binding
Specific function: ATP + pyruvate = ADP + phosphoenolpyruvate

Reactions
Nucleoside triphosphate + Pyruvic acid <=> NDP + Phosphoenolpyruvic acid

Metabolites
Adenosine triphosphate; ADP; dADP; dATP; dGDP; dGTP; Guanosine diphosphate; Guanosine triphosphate; Hydrogen ion; Phosphoenolpyruvic acid; Pyruvic acid

Gene Ontology
Function: alkali metal ion binding; binding; catalytic activity; cation binding; ion binding; kinase activity; magnesium ion binding; metal ion binding; potassium ion binding; pyruvate kinase activity; transferase activity; transferase activity, transferring phosphorus-containing groups
Process: alcohol metabolic process; glucose catabolic process; glucose metabolic process; glycolysis; hexose metabolic process; metabolic process; monosaccharide metabolic process; small molecule metabolic process